Organism: Saccharophagus degradans (strain 2-40 / ATCC 43961 / DSM 17024)

Member: Biotin biosynthesis bifunctional protein BioHC, gene bioC (Sde_3137), UniProt Q21FY5, EC 3.1.1.1, 2.1.1.197
  a carboxylic ester + H2O = an alcohol + a carboxylate + H(+) [RHEA:21164]
  malonyl-[ACP] + S-adenosyl-L-methionine = malonyl-[ACP] methyl ester + S-adenosyl-L-homocysteine [RHEA:17105]
  Function: Converts the free carboxyl group of a malonyl-thioester to its methyl ester by transfer of a methyl group from S-adenosyl-L-methionine (SAM). It allows to synthesize pimeloyl-ACP via the fatty acid synthetic pathway (By similarity).
  Function: The physiological role of BioH is to remove the methyl group introduced by BioC when the pimeloyl moiety is complete. It allows to synthesize pimeloyl-ACP via the fatty acid synthetic pathway through the hydrolysis of the ester bonds of pimeloyl-ACP esters (By similarity).
Member: 8-amino-7-oxononanoate synthase, gene bioF (Sde_3138), UniProt Q21FY4, EC 2.3.1.47
  6-carboxyhexanoyl-[ACP] + L-alanine + H(+) = (8S)-8-amino-7-oxononanoate + holo-[ACP] + CO2 [RHEA:42288]
  Cofactors: pyridoxal 5'-phosphate
  Evidence for the pathway: by sequence model

Sub-pathway: biotin from 7,8-diaminononanoate
Step 2 of 2: Biotin synthase, gene bioB (Sde_3139), UniProt Q21FY3, EC 2.8.1.6
  (4R,5S)-dethiobiotin + (sulfur carrier)-SH + 2 reduced [2Fe-2S]-[ferredoxin] + 2 S-adenosyl-L-methionine = (sulfur carrier)-H + biotin + 2 5'-deoxyadenosine + 2 L-methionine + 2 oxidized [2Fe-2S]-[ferredoxin] [RHEA:22060]
  Cofactors: [4Fe-4S] cluster, [2Fe-2S] cluster
  Function: Catalyzes the conversion of dethiobiotin (DTB) to biotin by the insertion of a sulfur atom into dethiobiotin via a radical-based mechanism.
  Evidence for the pathway: by sequence model

Pathway: biotin biosynthesis (cofactor biosynthesis) in Saccharophagus degradans (strain 2-40 / ATCC 43961 / DSM 17024).
